Pla2g4b (MGI:MGI:2384819)
Organism: Mus musculus
Type: Gene Ontology causal activity model

Annotated activities:
- Pla2g4b has A2-type glycerophospholipase activity; occurs in fibroblast [direct assay: PMID 17293613]
- Pla2g4b has phosphatidylcholine lysophospholipase A1 activity; occurs in fibroblast [direct assay: PMID 17293613]